MNXR134764: zeaxanthin,NADH:oxygen oxidoreductase

Reaction: NADH (MNXM10) + all-trans-zeaxanthin (MNXM1364630) + H(+) (MNXM1) + O2 (MNXM735438) = all-trans-antheraxanthin (MNXM586) + NAD(+) (MNXM8) + H2O (WATER)
Mass and charge balanced.
Compounds:
- NADH (MNXM10; chebi:57945), C21H27N7O14P2, charge -2, SMILES NC(=O)C1=CN([C@@H]2O[C@H](COP(=O)([O-])OP(=O)([O-])OC[C@H]3O[C@@H](N4C=NC5=C4N=CN=C5N)[C@H](O)[C@@H]3O)[C@@H](O)[C@H]2O)C=CC1
- all-trans-zeaxanthin (MNXM1364630; chebi:27547), C40H56O2, charge 0, SMILES CC1=C(/C=C/C(C)=C/C=C/C(C)=C/C=C/C=C(C)/C=C/C=C(C)/C=C/C2=C(C)C[C@@H](O)CC2(C)C)C(C)(C)C[C@H](O)C1
- H(+) (MNXM1; mnx:PROTON), H, charge 1, SMILES [H+]
- O2 (MNXM735438; chebi:15379), O2, charge 0, SMILES O=O
- all-trans-antheraxanthin (MNXM586; chebi:27867), C40H56O3, charge 0, SMILES CC1=C(/C=C/C(C)=C/C=C/C(C)=C/C=C/C=C(C)/C=C/C=C(C)/C=C/[C@@]23O[C@]2(C)C[C@@H](O)CC3(C)C)C(C)(C)C[C@H](O)C1
- NAD(+) (MNXM8; chebi:57540), C21H26N7O14P2, charge -1, SMILES NC(=O)C1=CC=C[N+]([C@@H]2O[C@H](COP(=O)([O-])OP(=O)([O-])OC[C@H]3O[C@@H](N4C=NC5=C4N=CN=C5N)[C@H](O)[C@@H]3O)[C@@H](O)[C@H]2O)=C1
- H2O (WATER; mnx:WATER), H2O, charge 0, SMILES [H]O[H]
EC numbers: 1.14.13.90 (Transferred entry: 1.14.15.21)

The same reaction in each source database:
- ModelSEED rxn04755 (zeaxanthin,NADH:oxygen oxidoreductase; R06946; Zea-epoxidase; zeaxanthin epoxidase; zeaxanthin,NAD(P)H:oxygen oxidoreductase): NADH + O2 + H+ + Zeaxanthin = H2O + NAD + Antheraxanthin
- ModelSEED rxn24543 (zeaxanthin,NAD(P)H:oxygen oxidoreductase; RXN-7978.d.metaexp.NAD_NADH; Zea-epoxidase; zeaxanthin epoxidase; zeaxanthin,NADH:oxygen oxidoreductase): NADH + O2 + H+ + Zeaxanthin = H2O + NAD + Antheraxanthin
- ModelSEED rxn38445 (zeaxanthin,NAD(P)H:oxygen oxidoreductase; RXN-7978.e.maizeexp.NAD_NADH; Zea-epoxidase; zeaxanthin epoxidase; zeaxanthin,NADH:oxygen oxidoreductase): NADH + O2 + H+ + Zeaxanthin = H2O + NAD + Antheraxanthin
